A logical model

- PDGF_Cytosol: symbol sa744; levels 0-1; GeneID 5154; GeneID 5155; GeneID 56034; UniProt P04085 PDGFA; UniProt P01127 PDGFB; UniProt Q9NRA1 PDGFC
- FGF7: symbol sa746; levels 0-1; hgnc 3685; GeneID 2252; UniProt P21781 FGF7
- FGF7_rna: symbol sa748; levels 0-1; hgnc FGF7
- FGF2_rna: symbol sa750; levels 0-1; hgnc FGF2
- HGF_extracellular: symbol sa751; levels 0-1; fixed; hgnc 4893; GeneID 3082; UniProt P14210 HGF
- PTPN6: symbol sa752; levels 0-1; fixed; hgnc 9658; GeneID 5777; UniProt P29350 PTPN6
- STAT1_phosphorylated: symbol sa754; levels 0-1; hgnc 11362; GeneID 6772; UniProt P42224 STAT1
- Actin cytoskeletal_Cytosol: symbol sa758; levels 0-1; GeneID 58; GeneID 79980; GeneID 59; GeneID 60; GeneID 70; GeneID 71; UniProt P68133 ACTA1; UniProt Q9H410 DSN1
- Actin cytoskeletal_Cytosol: symbol sa759; levels 0-1; GeneID 58; GeneID 79980; GeneID 59; GeneID 60; GeneID 70; GeneID 71; UniProt P68133 ACTA1; UniProt Q9H410 DSN1
- PTEN: symbol sa767; levels 0-1; hgnc 9588; GeneID 5728; UniProt P60484 PTEN; hgnc PTEN
- ETS2: symbol sa768; levels 0-1; hgnc 3489; GeneID 2114; UniProt P15036 ETS2
- ETS2_rna: symbol sa770; levels 0-1; fixed; hgnc ETS2
- ETS2_phosphorylated: symbol sa771; levels 0-1; hgnc 3489; GeneID 2114; UniProt P15036 ETS2
- MMP9_rna: symbol sa773; levels 0-1; hgnc MMP9
- MMP9: symbol sa774; levels 0-1; hgnc 7176; GeneID 4318; UniProt P14780 MMP9
- MIR320A_antisense_rna: symbol sa776; levels 0-1; hgnc MIR320A
- EMILIN1: symbol sa784; levels 0-1; hgnc 19881; GeneID 84034; UniProt Q9BXX0 EMILIN2; hgnc EMILIN2
- JNK_phosphorylated: symbol sa462; levels 0-1; GeneID 5599; GeneID 79980; GeneID 5601; GeneID 5602; UniProt P45983 MAPK8; UniProt Q9H410 DSN1; UniProt P45984 MAPK9; UniProt P53779 MAPK10
- EGFR_rna: symbol sa794; levels 0-1; hgnc EGFR
- AREG_rna: symbol sa797; levels 0-1
- AREG_Cytosol: symbol sa798; levels 0-1; hgnc 651; GeneID 374; UniProt P15514 AREG
- AREG_extracellular: symbol sa799; levels 0-1; fixed; hgnc 651; GeneID 374; UniProt P15514 AREG
- IGF2_extracellular: symbol sa801; levels 0-1; fixed; hgnc 5466; GeneID 3481; UniProt P01344 IGF2
- CTGF_extracellular: symbol sa802; levels 0-1; fixed; hgnc 2500; GeneID 1490; UniProt P29279 CCN2
- CTGF_rna: symbol sa804; levels 0-1; hgnc CTGF
- P4HTM: symbol sa806; levels 0-1; hgnc 28858; GeneID 54681; UniProt Q9NXG6 P4HTM
- P4HTM_rna: symbol sa808; levels 0-1; hgnc P4HTM
- IGF1_extracellular: symbol sa812; levels 0-1; fixed; hgnc 5464; GeneID 3479; UniProt P05019 IGF1
- IGF1_rna: symbol sa815; levels 0-1; hgnc IGF1
- IGFBP3: symbol sa816; levels 0-1; fixed; hgnc 5472; GeneID 3486; UniProt P17936 IGFBP3
- IGFBP4: symbol sa817; levels 0-1; fixed; hgnc 5473; GeneID 3487; UniProt P22692 IGFBP4
- HGF_rna: symbol sa819; levels 0-1; hgnc HGF
- FGF1: symbol sa820; levels 0-1; fixed; hgnc 3665; GeneID 2246; UniProt P05230 FGF1
- FGF4: symbol sa821; levels 0-1; fixed; hgnc 3682; GeneID 2249; UniProt P08620 FGF4
- FGF3: symbol sa827; levels 0-1; fixed; hgnc 3681; GeneID 2248; UniProt P11487 FGF3
- MEK1/2_phosphorylated: symbol sa837; levels 0-1; GeneID 5604; GeneID 5605; UniProt Q02750 MAP2K1; UniProt P36507 MAP2K2
- SHC1_phosphorylated: symbol sa839; levels 0-1; hgnc 10840; GeneID 6464; UniProt P29353 SHC1
- FRS2_phosphorylated: symbol sa843; levels 0-1; hgnc 16971; GeneID 10818; UniProt Q8WU20 FRS2
- PTPN11_phosphorylated: symbol sa844; levels 0-1; hgnc 9644; GeneID 5781; UniProt Q06124 PTPN11
- GAB1_phosphorylated: symbol sa846; levels 0-1; hgnc 4066; GeneID 2549; UniProt Q13480 GAB1
- GRB2: symbol sa847; levels 0-1; hgnc 4566; GeneID 2885; UniProt P62993 GRB2
- SOS: symbol sa849; levels 0-1; GeneID 6654; GeneID 6655; UniProt Q07889 SOS1; UniProt Q07890 SOS2
- RAF: symbol sa859; levels 0-1; GeneID 5894; GeneID 369; GeneID 673; UniProt P04049 RAF1; UniProt P10398 ARAF; UniProt P15056 BRAF
- IRS2_phosphorylated: symbol sa861; levels 0-1; hgnc 6125; GeneID 3667; UniProt P35568 IRS1
- IGF1R_phosphorylated: symbol sa863; levels 0-1; hgnc 5465; GeneID 3480; UniProt P08069 IGF1R
- WAS_phosphorylated: symbol sa866; levels 0-1; hgnc 12731; GeneID 7454; UniProt P42768 WAS
- LIMK1_phosphorylated: symbol sa883; levels 0-1; hgnc LIMK1
- CFL1_phosphorylated: symbol sa884; levels 0-1; hgnc CFL1
- CFL1: symbol sa885; levels 0-1; fixed; hgnc CFL1
- WAVE: symbol sa886; levels 0-1; hgnc WASF1
- MIR155_antisense_rna: symbol sa887; levels 0-1; fixed; hgnc MIR155
- MIR214_antisense_rna: symbol sa888; levels 0-1; fixed; hgnc MIR214
- MIR31_antisense_rna: symbol sa889; levels 0-1; hgnc MIR31
- MIR221_antisense_rna: symbol sa893; levels 0-1; fixed; hgnc MIR221
- MIR141_antisense_rna: symbol sa896; levels 0-1; fixed; hgnc MIR141
- MIR200B_antisense_rna: symbol sa897; levels 0-1; fixed; hgnc MIR200B
- MIR101_antisense_rna: symbol sa898; levels 0-1; fixed
- SATB2: symbol sa903; levels 0-1
- IGF2R: symbol sa907; levels 0-1; hgnc IGF2R
- MIR211_antisense_rna: symbol sa913; levels 0-1; fixed; hgnc MIR211
- Negative_regulators_of_CAFs_phenotype: symbol sa920; levels 0-1
- GLI1_rna: symbol sa922; levels 0-1; hgnc GLI1
- PTCH2_rna: symbol sa925; levels 0-1
- PTCH_Cytosol: symbol sa926; levels 0-1
- SMOX: symbol sa927; levels 0-1; hgnc SMO
- GLI2: symbol sa930; levels 0-1; hgnc GLI12
- GLI3: symbol sa931; levels 0-1; hgnc GLI3
- GLI2_rna: symbol sa934; levels 0-1; hgnc GLI2
- GLI3_rna: symbol sa936; levels 0-1; hgnc GLI3
- ARHGAP35_phosphorylated: symbol sa937; levels 0-1; hgnc 4591; GeneID 2909; UniProt Q9NRY4 ARHGAP35
- Hypoxia_phenotype: symbol sa938; levels 0-1
- CAV3_rna: symbol sa940; levels 0-1; hgnc CAV1
- proPLAU_Cytosol: symbol sa942; levels 0-1; hgnc 9052; GeneID 5328; UniProt P00749 PLAU
- PLAU_rna: symbol sa944; levels 0-1; hgnc PLAU
- SERPINF1: symbol sa945; levels 0-1; hgnc SERPINF1
- SERPINF1_rna: symbol sa947; levels 0-1; hgnc SERPINF1
- PDGF_rna: symbol sa950; levels 0-1; GeneID 5154; GeneID 5155; GeneID 56034; UniProt P04085 PDGFA; UniProt P01127 PDGFB; UniProt Q9NRA1 PDGFC
- POSTN_extracellular: symbol sa951; levels 0-1; fixed; hgnc POSTN
- CCL8: symbol sa985; levels 0-1; hgnc 10632; GeneID 6352; UniProt P13501 CCL5
- TSLP: symbol sa989; levels 0-1; hgnc 30743; GeneID 85480; UniProt Q969D9 TSLP
- JUND: symbol sa1000; levels 0-1; hgnc JUND
- CXCL12_extracellular: symbol sa1002; levels 0-1; fixed; hgnc 10672; GeneID 6387; UniProt P48061 CXCL12
- GAST: symbol sa1008; levels 0-1; fixed; hgnc GAST
- PLCG1_phosphorylated: symbol sa1015; levels 0-1; hgnc PLCG1
- PI4,5-P2_simple_molecule: symbol sa1017; levels 0-1; fixed
- DAG_simple_molecule: symbol sa1018; levels 0-1
- IQGAP1 : symbol sa1026; levels 0-1; hgnc IQGAP1
- EGF_rna: symbol sa1032; levels 0-1; hgnc EGF
- STC1: symbol sa1034; levels 0-1; hgnc STC1
- STC1_rna: symbol sa1036; levels 0-1; hgnc STC1
- POSTN_Cytosol: symbol sa1038; levels 0-1; hgnc POSTN
- POSTN_rna: symbol sa1040; levels 0-1; hgnc POSTN
- HSF1: symbol sa1042; levels 0-1; hgnc HSF1
- SQSTM1: symbol sa1047; levels 0-1; hgnc SQSTM1
- MYC: symbol sa1048; levels 0-1
- SOD2: symbol sa1081; levels 0-1; hgnc SOD2
- NOX4: symbol sa1082; levels 0-1; hgnc NOX4
- NOX4_rna: symbol sa1087; levels 0-1; hgnc NOX4
- PYK: symbol sa1089; levels 0-1; hgnc PKM
- TFAM: symbol sa1095; levels 0-1; hgnc TFAM
- IDH3A: symbol sa1096; levels 0-1; hgnc IDH3A
- EGLN1: symbol sa1098; levels 0-1; hgnc EGLN1
- SLC2A1_rna: symbol sa1101; levels 0-1; hgnc SLC2A1
- HEX1: symbol sa1102; levels 0-1; hgnc HK2
- HEX1_rna: symbol sa1103; levels 0-1; hgnc HK2
- NDUFA4L2 : symbol sa1105; levels 0-1; hgnc NDUFA4L2
- NDUFA4L2 _rna: symbol sa1107; levels 0-1; hgnc NDUFA4L2
- MIR424_antisense_rna: symbol sa1108; levels 0-1; hgnc MIR424
- M_glu_L_simple_molecule: symbol sa1110; levels 0-1
- r0081: symbol sa1111; levels 0-1; hgnc GPT2
- GPT2_rna: symbol sa1113; levels 0-1; hgnc GPT2
- HMGCOASim: symbol sa1123; levels 0-1; hgnc HMGCS2
- M_gln_L_simple_molecule_mitochondria: symbol sa1129; levels 0-1
- M_gln_L_simple_molecule_Secreted compartment: symbol sa1130; levels 0-1
- VEGFA_Secreted compartment: symbol sa1137; levels 0-1; hgnc 12680; GeneID 7422; UniProt P15692 VEGFA
- GLUNm: symbol sa1151; levels 0-1; hgnc GLS
- GLS_rna: symbol sa1152; levels 0-1; hgnc GLS
- MYC_rna: symbol sa1154; levels 0-1
- CDC42EP3: symbol sa1157; levels 0-1; hgnc CDC42EP3
- SEPTINE4: symbol sa1158; levels 0-1
- CXCL12_Secreted compartment: symbol sa1166; levels 0-1; hgnc 10672; GeneID 6387; UniProt P48061 CXCL12
- M_g6p_c_simple_molecule: symbol sa1171; levels 0-1
- M_f6p_c_simple_molecule: symbol sa1172; levels 0-1
- M_fdp_c_simple_molecule: symbol sa1173; levels 0-1
- M_dhap_c_simple_molecule: symbol sa1179; levels 0-1
- M_g3p_c_simple_molecule: symbol sa1180; levels 0-1
- M_3pg_c_simple_molecule: symbol sa1182; levels 0-1
- M_2pg_c_simple_molecule: symbol sa1183; levels 0-1
- M_pyr_c_simple_molecule: symbol sa1184; levels 0-1; hgnc PKM
- M_pep_c_simple_molecule: symbol sa1185; levels 0-1
- M_13dpg_c_simple_molecule: symbol sa1181; levels 0-1
- M_pyr_m_simple_molecule: symbol sa1196; levels 0-1
- M_cit_m_simple_molecule: symbol sa1197; levels 0-1
- M_icit_m_simple_molecule: symbol sa1198; levels 0-1
- M_akg_m_simple_molecule_mitochondria: symbol sa1199; levels 0-1
- M_succoa_m_simple_molecule: symbol sa1200; levels 0-1
- M_succ_m_simple_molecule: symbol sa1201; levels 0-1
- M_fum_m_simple_molecule: symbol sa1202; levels 0-1
- M_mal_L_m_simple_molecule: symbol sa1203; levels 0-1
- M_accoa_m_simple_molecule: symbol sa1205; levels 0-1
- LIF_Secreted compartment: symbol sa1208; levels 0-1; hgnc 6596; GeneID 3976; UniProt P15018 LIF
- IL6_extracellular: symbol sa1210; levels 0-1; fixed; hgnc 6018; GeneID 3569; UniProt P05231 IL6
- IL6_Secreted compartment: symbol sa1211; levels 0-1; hgnc 6018; GeneID 3569; UniProt P05231 IL6
- SERPINE1: symbol sa1213; levels 0-1; hgnc 8583; GeneID 5054; UniProt P05121 SERPINE1
- FGF2_Secreted compartment: symbol sa1216; levels 0-1; hgnc 3676; GeneID 2247; UniProt P09038 FGF2
- AREG_Secreted compartment: symbol sa1218; levels 0-1; hgnc 651; GeneID 374; UniProt P15514 AREG
- IGF2_Secreted compartment: symbol sa1221; levels 0-1; hgnc 5466; GeneID 3481; UniProt P01344 IGF2
- IGF1_Secreted compartment: symbol sa1222; levels 0-1; hgnc 5464; GeneID 3479; UniProt P05019 IGF1
- HGF_Secreted compartment: symbol sa1223; levels 0-1; hgnc 4893; GeneID 3082; UniProt P14210 HGF
- Collagens_Secreted compartment: symbol sa1224; levels 0-1; GeneID 1277; GeneID 1278; GeneID 1280; GeneID 1281; GeneID 1282; GeneID 1284; GeneID 1285; GeneID 1286
- FN_Secreted compartment: symbol sa1225; levels 0-1; hgnc 3778; GeneID 2335; UniProt P02751 FN1
- CI_MitoCore: symbol sa1231; levels 0-1
- M_akg_m_simple_molecule_Cytosol: symbol sa1232; levels 0-1
- PYK_rna: symbol sa1235; levels 0-1
- LDH_L_rna: symbol sa1236; levels 0-1
- M_oaa_m_simple_molecule: symbol sa1238; levels 0-1
- PGI: symbol sa1248; levels 0-1
- FBA: symbol sa1250; levels 0-1
- TPI: symbol sa1251; levels 0-1
- GAPD: symbol sa1254; levels 0-1
- PGK: symbol sa1255; levels 0-1
- PGM: symbol sa1256; levels 0-1
- ENO: symbol sa1257; levels 0-1
- phospholipid_simple_molecule: symbol sa1264; levels 0-1; fixed
- M_hmgcoa_m_simple_molecule: symbol sa1267; levels 0-1
- M_acac_m_simple_molecule: symbol sa1269; levels 0-1
- M_bhb_m_simple_molecule: symbol sa1271; levels 0-1
- JAK1_phosphorylated: symbol sa1274; levels 0-1; hgnc 6190; GeneID 3716; UniProt P23458 JAK1
- IL1B_Secreted compartment: symbol sa1276; levels 0-1; hgnc IL1B
- IL1B_extracellular: symbol sa1277; levels 0-1; fixed; hgnc IL1B
- IL11: symbol sa1278; levels 0-1; hgnc 5966; GeneID 3589; UniProt P20809 IL11
- CCL2: symbol sa1286; levels 0-1; hgnc CCL2
- SLC16A1: symbol sa1287; levels 0-1
- PFK: symbol sa1288; levels 0-1
- PFK_rna: symbol sa1290; levels 0-1
- PGI_rna: symbol sa1301; levels 0-1
- FBA_rna: symbol sa1302; levels 0-1
- TPI_rna: symbol sa1303; levels 0-1
- PGK_rna: symbol sa1304; levels 0-1
- GAPD_rna: symbol sa1305; levels 0-1
- PGM_rna: symbol sa1307; levels 0-1
- ENO_rna: symbol sa1308; levels 0-1
- PTCH_Cytosol: symbol sa1318; levels 0-1
- SMURF2_rna: symbol sa1352; levels 0-1; hgnc 16807; GeneID 57154; UniProt Q9HCE7 SMURF1
- SMURF1_rna: symbol sa1353; levels 0-1; hgnc 16807; GeneID 57154; UniProt Q9HCE7 SMURF1
- SLC16A1_rna: symbol sa1357; levels 0-1
- IL12: symbol sa1358; levels 0-1; fixed
- IL15: symbol sa1359; levels 0-1; fixed
- IL18: symbol sa1360; levels 0-1; fixed
- GLNS: symbol sa1373; levels 0-1; fixed
- PDHm: symbol sa1374; levels 0-1
- CIV_MitoCore: symbol sa1377; levels 0-1
- CASQ2: symbol sa1380; levels 0-1; fixed
- HRC: symbol sa1388; levels 0-1; fixed
- Ca2+_active_simple_molecule: symbol sa1389; levels 0-1
- Ca2+_simple_molecule: symbol sa1393; levels 0-1; fixed
- CALML3: symbol sa1395; levels 0-1
- TNNC2: symbol sa1397; levels 0-1
- SIRT3_rna: symbol sa1399; levels 0-1
- NRF: symbol sa1402; levels 0-1
- TFAM_rna: symbol sa1405; levels 0-1
- SQSTM1_rna: symbol sa1407; levels 0-1
- PDK1: symbol sa1410; levels 0-1
- PDK1_rna: symbol sa1414; levels 0-1
- R_CII_MitoCore: symbol sa1416; levels 0-1
- PHD: symbol sa1419; levels 0-1
- YAP1: symbol sa1421; levels 0-1; hgnc 16262; GeneID 10413; UniProt P46937 YAP1
- WWTR1: symbol sa1422; levels 0-1; fixed

Logical rules
- YAP1/WWTR1_complex: level 1 if sa1422 = 1 and sa1421 = 1; otherwise 0
   inputs: WWTR1 (activates), YAP1 (activates)
- Arp2/3_complex: level 1 if sa886 = 1 or sa866 = 1; otherwise 0
   inputs: WAVE (activates), WAS_phosphorylated (activates)
- SMAD3/SMAD7_complex: level 1 if sa252 = 1 and sa268 = 1; otherwise 0
   inputs: SMAD3 (activates), SMAD7 (activates)
- IL1R_complex_Cytosol (csa131): level 1 if sa534 = 1; otherwise 0
   inputs: IL1A (activates)
- EGFR_complex: level 1 if (sa13 = 1 or sa799 = 1 or sa802 = 1) and sa275 = 1 and sa469 = 0; otherwise 0
   inputs: EGFR (activates), EGF_extracellular (activates), AREG_extracellular (activates), CTGF_extracellular (activates), CAV3 (inhibits)
- TNF/TNFR1_complex: level 1 if sa390 = 1; otherwise 0
   inputs: TNF (activates)
- RELA/p50_complex: level 1 if csa29 = 1; otherwise 0
   inputs: RELA/p50/NFKBIA_complex (activates)
   PMID 15145317
   References: PMID:15145317 The activated IKK complex catalyzes the phosphorylation of IkBs (at sites equivalent to Ser32 and Ser36 of IkBa), polyubiquitination (at sites equivalent to Lys21 and Lys22 of IkBa) and subsequent degradation by the 26S proteasome. The released NF-kB dimers (in this pathway, most commonly the p50– RelA dimer) translocate to the nucleus, bind DNA and activate gene transcription.
- RELA/p50/NFKBIA_complex: level 1 if csa20 = 1; otherwise 0
   inputs: IKK complex_complex (activates)
   PMID 15145317, PMID 17485448, PMID 14660645, PMID 18264787, PMID 11460167
   References: PMID:15145317 The activated IKK complex, predominantly acting through IKKb in an IKKg-dependent manner, catalyzes the phosphorylation of IkBs (at sites equivalent to Ser32 and Ser36 of IkBa), polyubiquitination (at sites equivalent to Lys21 and Lys22 of IkBa) and subsequent degradation by the 26S proteasome. The released NF-kB dimers (in this pathway, most commonly the p50– RelA dimer) translocate to the nucleus, bind DNA and activate gene transcription. PMID:17485448 IL10 Iinhibits IKBa‭ ‬phosphorylation and proteasomal degradation and prevents activation of downstream‭ ‬NFkB‭ ‬si
- IkB/RELB/p50_complex: level 1 if csa20 = 1; otherwise 0
   inputs: IKK complex_complex (activates)
- IkBkG/p50_complex: level 1 if csa23 = 1; otherwise 0
   inputs: IkB/RELB/p50_complex (activates)
- IKK complex_complex: level 1 if csa134 = 1 or csa133 = 1; otherwise 0
   inputs: MAP3K7/TAB_complex (activates), LUBAC_complex (activates)
   PMID 14660645, PMID 18264787, PMID 11460167, PMID 21232017, PMID 21133840, PMID 17301840
   References: PMID:14660645, PMID:18264787, PMID:11460167 Activated TAK1 phosphorylates IKK-beta proteins leading to activation of NF-κB downstream of HMGB1. PMID:21232017, PMID:21133840, PMID:17301840 PMID:24958845, PMID:24699077 The LUBAC complex ubiquitinates NEMO, a subunit of the IKK complex downstream of TNF and upregulates IkBa degradetion. PMID:11280761 VEGF signaling blocs TNF-α induced activation of IκB kinase (IKK complex).This decreased IKK activation correlated with the inhibition of IκBα phosphorylation and degradation of IκBα and IκBε in HPCs, and this inhibition is inhdependent o
- TNF/TNFR2_complex: level 1 if sa390 = 1; otherwise 0
   inputs: TNF (activates)
- PLAU/PLAUR/GP130_complex: level 1 if sa424 = 1 and csa88 = 1 and sa7 = 1; otherwise 0
   inputs: PLAU (activates), PLAUR/GP130_complex (activates), FAP (activates)
- MIF/CD74_complex: level 1 if sa284 = 1; otherwise 0
   inputs: MIF (activates)
- PDGF/PDGFRA_complex: level 1 if sa14 = 1 and sa280 = 1; otherwise 0
   inputs: PDGF_extracellular (activates), PDGFRA (activates)
- TGFB/TGFBR1-2_complex: level 1 if (sa468 = 1 or sa1210 = 1) and sa258 = 1 and sa10 = 1 and sa10 = 1 and sa469 = 0; otherwise 0
   inputs: TGFBR2 (activates), TGFB3_extracellular (activates), WNT7 (activates), CAV3 (inhibits), IL6_extracellular (activates)
- IFNGR_complex: level 1 if sa412 = 1; otherwise 0
   inputs: IFNG (activates)
- mTORC1_complex: level 1 if sa1047 = 1; otherwise 0
   inputs: SQSTM1 (activates)
- LIF/LIFR/GP130_complex: level 1 if sa712 = 1 and csa86 = 1; otherwise 0
   inputs: LIF_extracellular (activates), LIFR/GP130_complex (activates)
- SMAD3/SMAD4_complex: level 1 if sa246 = 1 and sa245 = 1 and sa268 = 0; otherwise 0
   inputs: SMAD3_phosphorylated (activates), SMAD4 (activates), SMAD7 (inhibits)
- SMAD2/SMAD7_complex: level 1 if sa248 = 1 and sa268 = 1; otherwise 0
   inputs: SMAD2 (activates), SMAD7 (activates)
- Myosin_Phosphatase_complex: level 1 if sa635 = 0; otherwise 0
   inputs: ROCK (inhibits)
- OSM/IL6R_complex: level 1 if sa694 = 1 and csa35 = 1; otherwise 0
   inputs: OSM (activates), IL6R_complex (activates)
- ITGA11/ITGB1_complex_Cytosol: level 1 if sa611 = 1 and sa620 = 1; otherwise 0
   inputs: ITGB1 (activates), ITGA11 (activates)
- ITGA2/ITGB1_complex_Cytosol_active: level 1 if csa60 = 1 and sa568 = 1 and csa64 = 0; otherwise 0
   inputs: ITGA2/ITGB1_complex_Cytosol (activates), Collagens_extracellular (activates), ITGAV/ITGB5_complex_Cytosol (inhibits)
- ITGAV/ITGB5_complex_Cytosol_active: level 1 if (sa595 = 1 or sa648 = 1) and csa64 = 1; otherwise 0
   inputs: ITGAV/ITGB5_complex_Cytosol (activates), FN_extracellular (activates), VTN (activates)
- ITGAV/ITGB6_complex_Cytosol: level 1 if sa588 = 1; otherwise 0
   inputs: ITGAV (activates)
- ITGAV/ITGB5_complex_Cytosol: level 1 if sa588 = 1 and sa587 = 1; otherwise 0
   inputs: ITGAV (activates), ITGB5 (activates)
- ITGAV/ITGB3_complex_Cytosol_active: level 1 if (sa595 = 1 or sa648 = 1) and csa63 = 1; otherwise 0
   inputs: ITGAV/ITGB3_complex_Cytosol (activates), FN_extracellular (activates), VTN (activates)
- ITGA1/ITGB1_complex_Cytosol_active: level 1 if csa2 = 1 and sa568 = 1 and csa64 = 0; otherwise 0
   inputs: ITGA1/ITGB1_complex_Cytosol (activates), Collagens_extracellular (activates), ITGAV/ITGB5_complex_Cytosol (inhibits)
- ITGA1/ITGB1_complex_Cytosol: level 1 if sa611 = 1; otherwise 0
   inputs: ITGB1 (activates)
- ITGB1/ITGA5_complex_Cytosol_active: level 1 if csa70 = 1 and sa595 = 1; otherwise 0
   inputs: ITGB1/ITGA5_complex_Cytosol (activates), FN_extracellular (activates)
- ITGB1/ITGA5_complex_Cytosol: level 1 if sa611 = 1 and sa951 = 1; otherwise 0
   inputs: ITGB1 (activates), POSTN_extracellular (activates)
- ITGAV/ITGB6_complex_Cytosol_active: level 1 if csa67 = 1 and sa595 = 1; otherwise 0
   inputs: ITGAV/ITGB6_complex_Cytosol (activates), FN_extracellular (activates)
- MYOSIN_II_complex_Cytosol_active: level 1 if (sa678 = 1 or sa464 = 1 or sa635 = 1) and csa80 = 1; otherwise 0
   inputs: MYOSIN_II_complex_Cytosol (activates), MYLK_phosphorylated (activates), STAT3_phosphorylated (activates), ROCK (activates)
- MYOSIN_II_complex_Cytosol: level 1 if csa81 = 1 and csa84 = 1; otherwise 0
   inputs: MYOSIN_II_complex_Cytosol_active (activates), Myosin_Phosphatase_complex (activates)
- EP300/STAT1_complex: level 1 if sa516 = 1 and sa754 = 1 and sa412 = 1; otherwise 0
   inputs: EP300 (activates), STAT1_phosphorylated (activates), IFNG (activates)
- EP300/CREBBP_complex: level 1 if sa516 = 1; otherwise 0
   inputs: EP300 (activates)
- LIFR/GP130_complex: level 1 if sa508 = 1; otherwise 0
   inputs: gp130 (activates)
- SMAD2/SMAD4_complex: level 1 if sa244 = 1 and sa245 = 1 and sa268 = 0; otherwise 0
   inputs: SMAD2_phosphorylated (activates), SMAD4 (activates), SMAD7 (inhibits)
- PLAUR/GP130_complex: level 1 if sa508 = 1; otherwise 0
   inputs: gp130 (activates)
- CXCL12/CXCR4_complex: level 1 if sa1002 = 1; otherwise 0
   inputs: CXCL12_extracellular (activates)
- CDC42_complex: level 1 if sa435 = 1 or sa599 = 1; otherwise 0
   inputs: PIP3_simple_molecule (activates), SRC_phosphorylated (activates)
- RAS_complex: level 1 if sa849 = 1; otherwise 0
   inputs: SOS (activates)
- HGF/MET_complex: level 1 if sa751 = 1; otherwise 0
   inputs: HGF_extracellular (activates)
- RAC1_2_complex: level 1 if sa14 = 1 or sa435 = 1 or sa13 = 1 or sa599 = 1; otherwise 0
   inputs: PDGF_extracellular (activates), PIP3_simple_molecule (activates), EGF_extracellular (activates), SRC_phosphorylated (activates)
   PMID  12094222 
   References: PMID: 12094222 VAV proteins activate RAC1 via induction of GDP/GTP exchange.
- RHOA_complex: level 1 if (csa74 = 1 or sa10 = 1 or csa109 = 1) and sa13 = 0 and sa937 = 0; otherwise 0
   inputs: ITGB1/ITGA5_complex_Cytosol_active (activates), TGFB3_extracellular (activates), EGF_extracellular (inhibits), ARHGAP35_phosphorylated (inhibits), CXCL12/CXCR4_complex (activates)
- IGF2/IGF2R_complex: level 1 if sa801 = 1 and sa907 = 1; otherwise 0
   inputs: IGF2_extracellular (activates), IGF2R (activates)
- SMO/PTCH_complex: level 1 if sa1318 = 1; otherwise 0
   inputs: PTCH_Cytosol (sa1318) (activates)
- Large_Latent_Complex_complex_Secreted compartment: level 1 if sa660 = 1; otherwise 0
   inputs: TGFB3_Cytosol (activates)
- PGE2/PTGER2_complex: level 1 if sa387 = 1 and sa386 = 1; otherwise 0
   inputs: PGE2_simple_molecule_extracellular (activates), PTGER2 (activates)
- GAST/CCKBR_complex: level 1 if sa1008 = 1; otherwise 0
   inputs: GAST (activates)
- PKC/DAG_complex: level 1 if sa1018 = 1; otherwise 0
   inputs: DAG_simple_molecule (activates)
- IQGAP1/TGFBR2_complex: level 1 if sa1026 = 1 and sa258 = 1 and sa10 = 1; otherwise 0
   inputs: IQGAP1  (activates), TGFBR2 (activates), TGFB3_extracellular (activates)
- NADPH oxidase_4_complex: level 1 if sa1082 = 1; otherwise 0
   inputs: NOX4 (activates)
- PIP3/PDKP1_complex: level 1 if sa435 = 1; otherwise 0
   inputs: PIP3_simple_molecule (activates)
- ITGA2/ITGB1_complex_Cytosol: level 1 if sa611 = 1; otherwise 0
   inputs: ITGB1 (activates)
- Microtubule_complex: level 1 if sa437 = 1 or sa699 = 1; otherwise 0
   inputs: AKT1S1_phosphorylated (activates), MRCK (activates)
- FGFR/FGF2_complex: level 1 if sa15 = 1; otherwise 0
   inputs: FGF2_extracellular (activates)
- FGFR/FGF1_complex: level 1 if sa820 = 1; otherwise 0
   inputs: FGF1 (activates)
- FGFR/FGF3_complex: level 1 if sa827 = 1; otherwise 0
   inputs: FGF3 (activates)
- FGFR/FGF4_complex: level 1 if sa821 = 1; otherwise 0
   inputs: FGF4 (activates)
- ITGA11/ITGB1_complex_Cytosol_active: level 1 if csa68 = 1 and sa568 = 1; otherwise 0
   inputs: ITGA11/ITGB1_complex_Cytosol (activates), Collagens_extracellular (activates)
- ITGAV/ITGB3_complex_Cytosol: level 1 if sa588 = 1; otherwise 0
   inputs: ITGAV (activates)
- IL6/IL6R_complex: level 1 if sa1210 = 1 and csa35 = 1; otherwise 0
   inputs: IL6_extracellular (activates), IL6R_complex (activates)
- IL6R_complex: level 1 if sa508 = 1 and sa509 = 1; otherwise 0
   inputs: gp130 (activates), IL6R (activates)
- IL1R_complex_Cytosol (csa132): level 1 if sa1277 = 1; otherwise 0
   inputs: IL1B_extracellular (activates)
- LUBAC_complex: level 1 if csa41 = 1; otherwise 0
   inputs: TNF/TNFR1_complex (activates)
   References: PMID:14660645, PMID:18264787, PMID:11460167 Activated TAK1 phosphorylates IKK-beta proteins leading to activation of NF-κB downstream of HMGB1. PMID:21232017, PMID:21133840, PMID:17301840 PMID:24958845, PMID:24699077 The LUBAC complex ubiquitinates NEMO, a subunit of the IKK complex downstream of TNF and upregulates IkBa degradetion. PMID:11280761 VEGF signaling blocs TNF-α induced activation of IκB kinase (IKK complex).This decreased IKK activation correlated with the inhibition of IκBα phosphorylation and degradation of IκBα and IκBε in HPCs, and this inhibition is inhdependent o

This is Aghakhani2022 - Human breast cancer-associated fibroblast model (BioModels MODEL2307090001).

Publication: doi:10.1101/2023.05.11.540378

Created by CaSQ 1.1.4 (part 2 of 4)